# S15 regulon

Organism: Pseudomonas mendocina ymp
Source: RegPrecise 3
Regulator type: RNA regulatory element
Size: 1 genes in 1 operons
Method: comparative genomics reconstruction; positions are relative to the first gene's start codon

Regulated operons:
Operon rpsO
  Element: TTGAGACTGCTGCGG... at -41 (score 50.6)
  rpsO (Pmen_3605): SSU ribosomal protein S15p (S13e)

Biological process: Ribosome biogenesis
Regulator family: RF00114
Regulog: S15 - Pseudomonadaceae
